Organism: Homo sapiens
Source: DisGeNet, disease

Members (3):
- ATP6V0A2, ATP6V1A, ATP6V1E1

Category: CUTIS LAXA, AUTOSOMAL RECESSIVE, TYPE IIC